(R)-CR8
Type: synthetic organic

Targets:
1. cyclin dependent kinase 1 [CDK1] (inhibitor, inhibition, non-selective; pIC50 7.4; human; PMID 18574471)
2. cyclin dependent kinase 5 [CDK5] (inhibitor, inhibition, non-selective; pIC50 7.0; human; PMID 18574471)